diniconazole
Mus musculus, Comparative Toxicogenomics Database, MeSH C049346

Interactions in context:
- diniconazole binds to and results in increased activity of NR1I2 protein (PMID 33049310)
- diniconazole binds to and results in increased activity of PPARG protein (PMID 33049310)
